xbp1 (ZFIN:ZDB-GENE-011210-2)
GO-CAM causal activity model. Organism: Danio rerio.

Annotated activities:
- xbp1 has DNA-binding transcription factor activity, RNA polymerase II-specific [direct assay: PMID 17560942]
- xbp1 acts causally upstream of or within hatching [mutant phenotype: PMID 17306247]
- xbp1 acts causally upstream of or within transcription by RNA polymerase II [direct assay: PMID 17560942]
- xbp1 acts causally upstream of or within hatching gland development [mutant phenotype: PMID 17306247]
- xbp1 acts causally upstream of or within liver development [mutant phenotype: PMID 12633865]